trimethylenediaminium (Homo sapiens): relations recorded in Recon X
Pathway Commons derived these pairs by rule from the database's reactions. Any PMIDs belong to those reactions, and may not test the pair.

trimethylenediaminium is produced from L-lysinium(1+) [PMID 9188485]; N-[(E)-4-ammoniobutylidene]propane-1,3-diaminium [PMID 9188485]; spermidine(3+) [PMID 9188485, 10657958].
trimethylenediaminium is used to produce 3-aminopropanal [PMID 8920635, 9653080, 15035803]; L-lysinium(1+) [PMID 9188485]; N-[(E)-4-ammoniobutylidene]propane-1,3-diaminium [PMID 9188485]; ammonium [PMID 8920635, 9653080, 15035803]; hydrogen peroxide [PMID 8920635, 9653080, 15035803]; spermidine(3+) [PMID 9188485].
trimethylenediaminium reacts with 1-pyrrolinium [PMID 9188485]; deoxyhypusine [PMID 9188485].